# C1y-C2y:*-*:C1c+C1y+N1x-C1c+C1y+N2x; N1x-N2x:*-*:C1y+C8y-C2y+C8y
KEGG reaction class RC01584 (atom-type changes at the reaction centre, the different atoms and the matched atoms)

Substrate-product pairs:
5,6,7,8-Tetrahydromethanopterin / 7,8-Dihydromethanopterin

Reactions:
5,6,7,8-Tetrahydromethanopterin + NADP+ <=> 7,8-Dihydromethanopterin + H+ + NADPH (R03388)
5,6,7,8-Tetrahydromethanopterin + NAD+ <=> 7,8-Dihydromethanopterin + NADH + H+ (R10332)
5,6,7,8-Tetrahydromethanopterin + Acceptor <=> 7,8-Dihydromethanopterin + Reduced acceptor (R10802)

Pathways:
Folate biosynthesis (rn00790)
Biosynthesis of cofactors (rn01240)

Orthologs:
dihydromethanopterin reductase [EC:1.5.1.47] (K17364)
dihydromethanopterin reductase (acceptor) [EC:1.5.99.15] (K18853)
